MNXR193225: reaction in the MetaNetX namespace

Reaction: a [bis(guanylyl molybdopterin) cofactor chaperone]-S-sulfanyl-L-cysteine + an [L-cysteine desulfurase]-L-cysteine = a [bis(guanylyl molybdopterin) cofactor chaperone]-L-cysteine + an [L-cysteine desulfurase]-S-sulfanyl-L-cysteine
Mass and charge balanced.
Compounds:
- a [bis(guanylyl molybdopterin) cofactor chaperone]-S-sulfanyl-L-cysteine (MNXM1134519; metacycM:Mo-bis-MGD-Chaperone-Cys-Persulfide), C3H5NOS2*2, charge 0, SMILES [*]N[C@@H](CSS)C([*])=O
- an [L-cysteine desulfurase]-L-cysteine (MNXM146528; metacycM:Cysteine-Desulfurase-L-cysteine), C3H5NOS*2, charge 0, SMILES [*]N[C@@H](CS)C([*])=O
- a [bis(guanylyl molybdopterin) cofactor chaperone]-L-cysteine (MNXM1134520; metacycM:Mo-bis-MGD-Chaperone-L-cysteine), C3H5NOS*2, charge 0, SMILES [*]N[C@@H](CS)C([*])=O
- an [L-cysteine desulfurase]-S-sulfanyl-L-cysteine (MNXM146527; metacycM:L-Cysteine-Desulfurase-persulfide), C3H5NOS2*2, charge 0, SMILES [*]N[C@@H](CSS)C([*])=O

The same reaction in each source database:
- MetaCyc RXN-21565: an [L-cysteine desulfurase]-S-sulfanyl-L-cysteine + a [bis(guanylyl molybdopterin) cofactor chaperone]-L-cysteine => an [L-cysteine desulfurase]-L-cysteine + a [bis(guanylyl molybdopterin) cofactor chaperone]-S-sulfanyl-L-cysteine
